One subsystem of Chang2011_MetabolicNetworkReconstruction_ChlamydomonasReinhardtii (BioModels MODEL1106200000), a genome-scale metabolic model of Chlamydomonas reinhardtii: 24 reactions and 21 genes.

reaction | equation | compartment | EC | gene rule | PMID
citrate synthase, mitochondrial | Acetyl-CoA + H2O + Oxaloacetate → Citrate + CoA + H+ | mitochondria | 2.3.3.1, 2.3.3.16, 2.3.3.3 | CRv4_Au5.s12.g3366.t1 | -
Aconitate hydratase, mitochondrial | Citrate ⇌ Isocitrate | mitochondria | 4.2.1.3 | CRv4_Au5.s1.g1822.t1 | -
isocitrate dehydrogenase (NAD) | Isocitrate + NAD+ → 2-Oxoglutarate + CO2 + NADH | mitochondria | - | CRv4_Au5.s17.g7620.t1 | -
2-oxoglutarate dehydrogenase E1 component | 2-Oxoglutarate + H+ + Lipoamide → CO2 + S-Succinyldihydrolipoamide | mitochondria | - | CRv4_Au5.s12.g3808.t1 | -
2-oxoglutarate dehydrogenase E2 component | CoA + H+ + S-Succinyldihydrolipoamide ⇌ Dihydrolipoamide + Succinyl-CoA | mitochondria | 2.3.1.61 | CRv4_Au5.s7.g14309.t1 | -
succinyl-CoA ligase (GDP-forming) | CoA + GTP + Succinate ⇌ GDP + Phosphate + Succinyl-CoA | mitochondria | - | CRv4_Au5.s17.g7113.t1 and CRv4_Au5.s3.g11021.t1 | -
succinyl-CoA ligase (ADP-forming) | ATP + CoA + H+ + Succinate ⇌ ADP + Phosphate + Succinyl-CoA | mitochondria | 6.2.1.5 | CRv4_Au5.s17.g7113.t1 and CRv4_Au5.s3.g11021.t1 | -
citrate synthase, glyoxysomal | Acetyl-CoA + H2O + Oxaloacetate → Citrate + CoA + H+ | glyoxysome | - | CRv4_Au5.s3.g10140.t1 | -
Aconitate hydratase, glyoxysome | Citrate ⇌ Isocitrate | glyoxysome | 4.2.1.3 | - | -
Pyruvate carboxylase | ATP + Bicarbonate + Pyruvate ⇌ ADP + H+ + Oxaloacetate + Phosphate | cytosol | - | CRv4_Au5.s6.g12571.t1 | -
citrate synthase | Acetyl-CoA + H2O + Oxaloacetate → Citrate + CoA + H+ | cytosol | 2.3.3.1, 2.3.3.16, 2.3.3.3 | - | -
aconitate hydratase | Citrate ⇌ Isocitrate | cytosol | 4.2.1.3 | - | -
isocitrate dehydrogenase (NADP) | Isocitrate + NADP+ ⇌ 2-Oxoglutarate + CO2 + NADPH | cytosol | - | CRv4_Au5.s4.g11563.t1 | -
phosphoenolpyruvate carboxykinase | ATP + Oxaloacetate → ADP + CO2 + Phosphoenolpyruvate | cytosol | 4.1.1.49 | CRv4_Au5.s2.g9626.t1 or CRv4_Au5.s2.g9626.t1 | -
malate dehydrogenase, chloroplast | H+ + NADH + Oxaloacetate ⇌ L-Malate + NAD+ | chloroplast | 1.1.1.299, 1.1.1.37 | CRv4_Au5.s3.g11041.t1 or CRv4_Au5.s9.g15688.t1 | -
malate dehydrogenase, mitochondrial | H+ + NADH + Oxaloacetate ⇌ L-Malate + NAD+ | mitochondria | 1.1.1.299, 1.1.1.37 | CRv4_Au5.s2.g9718.t1 | -
fumarate hydratase | Fumarate + H2O ⇌ L-Malate | mitochondria | 4.2.1.2 | CRv4_Au5.s1.g1374.t1 or CRv4_Au5.s6.g12484.t1 | -
malate dehydrogenase (NAD) | H+ + NADH + Oxaloacetate ⇌ L-Malate + NAD+ | glyoxysome | - | CRv4_Au5.s10.g117.t1 | -
Isocitrate dehydrogenase (NADP+), reversible | Isocitrate + NADP+ ⇌ 2-Oxoglutarate + CO2 + NADPH | chloroplast | 1.1.1.42 | - | -
succinate dehydrogenase (ubiquinone) | Ubiquinone + Succinate ⇌ Fumarate + Ubiquinol | mitochondria | - | CRv4_Au5.s14.g5444.t1 and CRv4_Au5.s6.g12681.t1 | -
succinate dehydrogenase Complex II | FAD + Succinate → FADH2 + Fumarate | mitochondria | - | CRv4_Au5.s1.g1377.t1 | -
phosphoenolpyruvate carboxykinase, mitochondria | ATP + Oxaloacetate → ADP + CO2 + Phosphoenolpyruvate | mitochondria | 4.1.1.49 | CRv4_Au5.s2.g9626.t1 or CRv4_Au5.s2.g9626.t1 | -
malate dehydrogenase (NADP) | L-Malate + NADP+ → H+ + NADPH + Oxaloacetate | flagellum | - | CRv4_Au5.s9.g15688.t1 | -
malate dehydrogenase, flagellar | H+ + NADH + Oxaloacetate ⇌ L-Malate + NAD+ | flagellum | 1.1.1.299, 1.1.1.37 | CRv4_Au5.s12.g2758.t1 | -

Genes: CRv4_Au5.s7.g14309.t1, CRv4_Au5.s12.g3808.t1, CRv4_Au5.s12.g3366.t1, CRv4_Au5.s3.g10140.t1, CRv4_Au5.s17.g7620.t1, CRv4_Au5.s9.g15688.t1, CRv4_Au5.s17.g7113.t1, CRv4_Au5.s3.g11021.t1, CRv4_Au5.s6.g12571.t1, CRv4_Au5.s12.g2758.t1, CRv4_Au5.s3.g11041.t1, CRv4_Au5.s2.g9718.t1, CRv4_Au5.s10.g117.t1, CRv4_Au5.s1.g1822.t1, CRv4_Au5.s1.g1374.t1, CRv4_Au5.s6.g12484.t1, CRv4_Au5.s4.g11563.t1, CRv4_Au5.s14.g5444.t1, CRv4_Au5.s6.g12681.t1, CRv4_Au5.s1.g1377.t1, CRv4_Au5.s2.g9626.t1

Subsystem: TCA cycle